Tranylcypromine
Oryctolagus cuniculus, Comparative Toxicogenomics Database, MeSH D014191

Tranylcypromine results in decreased activity of protein:
- MAOA (PMID 6443171)

Effects on cell and tissue processes:
- [Tranylcypromine co-treated with Butorphanol] results in decreased regulation of blood pressure, in Cardiovascular System (PMID 1855717)
- [Tranylcypromine co-treated with Meperidine] results in increased regulation of blood pressure, in Cardiovascular System (PMID 1855717)
- [Tranylcypromine co-treated with Butorphanol] results in increased regulation of heart rate, in Heart (PMID 1855717)
